Organism: Pseudomonas aeruginosa PAO1
Location: Cytoplasmic Membrane
General function: amino acid transport

Gene Ontology:
Component: membrane
Process: amino acid transport

Protein: AmbA (ambA, PA2306)